Events in order:
1. Molecular initiating event: reduction in ovarian granulosa cells, Aromatase (Cyp19a1) [cellular level]
2. Key event: Reduction, 17beta-estradiol synthesis by ovarian granulosa cells [cellular level]
3. Key event: Reduction, Plasma 17beta-estradiol concentrations [organ level]
4. Adverse outcome: decreased, Fertility [individual level]
5. Adverse outcome: disrupted, ovarian cycle [individual level]

Causal links:
- reduction in ovarian granulosa cells, Aromatase (Cyp19a1) leads to Reduction, 17beta-estradiol synthesis by ovarian granulosa cells (adjacent, evidence moderate)
- Reduction, 17beta-estradiol synthesis by ovarian granulosa cells leads to Reduction, Plasma 17beta-estradiol concentrations (adjacent, evidence high)
- Reduction, Plasma 17beta-estradiol concentrations leads to disrupted, ovarian cycle (adjacent, evidence high)
- disrupted, ovarian cycle leads to decreased, Fertility (non-adjacent, evidence moderate)

Taxa (evidence): rat (high), mouse (low), human (low)
Life stages: Adult, reproductively mature (high)
Sex: Female (high)

Name: Aromatase (Cyp19a1) reduction leading to impaired fertility in adult female
Adverse outcome pathway 7, AOP-Wiki. Short name: Aromatase (Cyp19a1) reduction leading to reproductive toxicity
OECD status: Under Review

Abstract:
This AOP links activation of the Peroxisome Proliferator Activated Receptorγ (PPARγ) to reproductive toxicity in adult female. The development of this AOP relies on evidence collected from rodent models and incorporates human mechanistic and epidemiological data. The PPARγ is a ligand-activated transcription factor that belongs to the nuclear receptor family, which also includes the steroid and thyroid hormone receptors. Interest in PPARγ action as a mechanistic basis for effects on the reproductive system arises from the demonstrated relationships between activation of this receptor and impairment of the steroidogenesis leading to reproductive toxicity in rodents. PPARs play important roles in the metabolic regulation of lipids, of which cholesterol, in particular being a precursor of steroid hormones, makes the link between lipid metabolism to effects on reproduction. The key events in the pathway comprise the activation of PPARγ, followed by the disruption of the hormonal balance which leads to irregularities of the ovarian cycle that may further be cause of impaired fertility. The PPARγ-initiated AOP to rodent female reproductive toxicity is a first step for structuring current knowledge about a mode of action which is neither ER-mediated nor via direct aromatase inhibition. In the current form the pathway lays a strong basis for linking an endocrine mode of action with an apical endpoint, prerequisite requirement for the identification of endocrine disrupting chemicals. This AOP is complemented with a structured data collection which will serve as the basis for further quantitative development of the pathway.

Regulatory relevance (decreased, Fertility):
Under REACH, information on reproductive toxicity is required for chemicals with an annual production/importation volume of 10 metric tonnes or more. Standard information requirements include a screening study on reproduction toxicity (OECD TG 421/422) at Annex VIII (10-100 t.p.a), a prenatal developmental toxicity study (OECD 414) on a first species at Annex IX (100-1000 t.p.a), and from March 2015 the OECD 443(Extended One-Generation Reproductive Toxicity Study) is reproductive toxicity requirement instead of the two generation reproductive toxicity study (OECD TG 416). If not conducted already at Annex IX, a prenatal developmental toxicity study on a second species at Annex X (≥ 1000 t.p.a.).
Under the Biocidal Products Regulation (BPR), information is also required on reproductive toxicity for active substances as part of core data set and additional data set (EU 2012, ECHA 2013). As a core data set, prenatal developmental toxicity study (EU TM B.31) in rabbits as a first species and a two-generation reproduction toxicity study (EU TM B.31) are required. OECD TG 443 (Extended One-Generation Reproductive Toxicity Study) shall be considered as an alternative approach to the multi-generation study.) According to the Classification, Labelling and Packaging (CLP) regulation (EC, 200; Annex I: 3.7.1.1): a) “reproductive toxicity” includes adverse effects on sexual function and fertility in adult males and females, as well as developmental toxicity in the offspring; b) “effects on fertility” includes adverse effects on sexual function and fertility; and c) “developmental toxicity” includes adverse effects on development of the offspring.

Regulatory relevance (disrupted, ovarian cycle):
Chemicals may be found to interfere with reproductive function in the female rat. This interference is commonly expressed as a change in normal morphology of the reproductive tract or a disturbance in the duration of particular phases of the estrous cycle. This key event lies within the scope of testing for endocrine disrupting activity of chemicals and therefore for testing of female reproductive and developmental toxicity. Monitoring of oestrus cyclicity is included in OECD test guidelines (Test No. 407: Repeated Dose 28-day Oral Toxicity Study in Rodents, 2008), (Test No. 416: Two-Generation Reproduction Toxicity, 2001) and (Test No. 443: Extended One-Generation Reproductive Toxicity Study, 2012) and in USA EPA OCSPP 890.1450. While an evaluation of the estrous cycle in laboratory rodents can be a useful measure of the integrity of the hypothalamic-pituitary-ovarian reproductive axis, it can also serve as a way of insuring that animals exhibiting abnormal cycling patterns are excluded from a study prior to exposure to a test compound. When incorporated as an adjunct to other endpoint measures, a determination of a female's cycling status can contribute important information about the nature of a toxicant insult to the reproductive system. In doing so, it can help to integrate the data into a more comprehensive mechanistic portrait of the effect, and in terms of risk assessment, may provide some indication of a toxicant's impact on human reproductive physiology. Significant evidence that the estrous cycle (or menstrual cycle in primates) has been disrupted should be considered an adverse effect (OECD, 2008). Included should be evidence of abnormal cycle length or pattern, ovulation failure, or abnormal menstruation.

Overall assessment:
Biological plausibility, coherence, and consistency of the experimental evidence
In the presented AOP it is hypothesized that the key events occur in a biologically plausible order prior to the development of adverse outcomes. However, the experimental support is derived from a limited number of studies. The PPARγ activators have been shown to alter steroidogenesis, ovarian cycle and impair reproduction [see reviews (Kay, Chambers, and Foster 2013), (Froment et al. 2006), (Peraza et al. 2006), (Latini et al. 2008), (Martino-Andrade and Chahoud 2010), (Lyche et al. 2009), (Lovekamp-Swan and Davis 2003)]. The biochemistry of steroidogenesis and the predominant role of the ovaries in synthesis of the sex steroids are well established. During the reproductive years the ovary is the central organ providing hormones necessary for the communication between the reproductive tract and the central nervous system, assuring normal reproductive function. Hormonal imbalance may lead to irregularities of the ovarian cycle that could be one of many possible events resulting in decrease fertility.
Concordance of dose-response relationships
This is a qualitative description of the pathway; the currently available studies provide little quantitative information on dose-response relationships between key events (KEs). The experimental data for selected compounds (phthalates, phenols and parabens) reveals concordance between one KE to the next in the sequence, i.e. that each KE occur at first and on lower dose than the following KE. To establish more reliable and quantitative linkages tailored experiments are required.
Temporal concordance among the key events and the adverse outcome
Most of the gathered evidence relies on the measurement of the effects at the same time point (detailed information captured in KER), thus studies providing evidence for complete temporal concordance are missing.
Strength, consistency, and specificity of association of adverse effect and initiating event
PPARγ-null mutation is embryonically lethal due to a defect in placental development ( PPARγ is necessary for angiogenesis)(Barak et al. 1999). Organ (ovary) targeted knock-out studies are needed to more precisely inform on the mechanistic involvement of the PPAR family in the proposed AOP.
The pathway's weak point lies in the linkages between the initial events in the pathway. However, there is evidence supporting both chemical dependent and independent involvement of PPARγ in the female reproductive function:
Chemical independent studies:
1. disruption of PPARγ in ovary using cre/loxP technology led to ovarian dysfunction and female subfertility (30% of animals infertile, reminders had delayed conception and reduced litter size) (Cui et al. 2002)
2. granulosa cell specific deletion of PPARγ in mice results in marked impairment of ovulation due to defective follicular rupture (Kim et al. 2008)
Chemical dependent studies:
3. Antagonist of PPARγ recovered the decrease of aromatase after treatment with MEHP (PPARγ agonist) (Lovekamp-Swan, Jetten, and Davis 2003)
Alternative mechanism(s) or MIE(s) described which may contribute/synergise the postulated AOP
Alternative mechanisms relating to the pathway are described in greater detail in the descriptions of KERs.
The contributing MIE in the pathway proposed is activation of PPARα supported by experimental evidence of dual activation of PPARα/γ by MEHP leading to decreased expression and activity of aromatase in granulosa cells (Lovekamp-Swan, Jetten, and Davis 2003) and inhibition of aromatase expression upon activation of PPARα by the ligand, fenofibrate, in the ovary of mouse (Toda et al. 2003).
The relation of PPARγ activation to other enzymes in steroidogenesis and reduced estradiol production PPARγ ligands were shown to modulate other enzymes involved in steroidogenesis
- upstream of aromatase:
• Steroidogenic acute regulatory protein (StAR)
StAR was up regulated by PPARγ ligands (rosiglitazone and pioglitazone) in human granulosa cells in vitro (Seto-Young et al. 2007) and by MEHP in rat granulosa cells (Svechnikova, Svechnikova, and Söder 2011). StAR facilitates that rapid mobilization of cholesterol for initial catalysis to pregnenolone by the P450-side chain cleavage enzyme located within the mitochondria ( see review (Payne and Hales 2013)).
• 3β-hydroxysteroid dehydrogenase (3β-HSD)
Contradictory results were found on the effect of PPARγ ligands on 3β-HSD enzyme. Work on porcine granulosa cells has found that troglitazone competitively inhibits 3β-HSD enzyme activity (Gasic et al. 1998). Opposite results were obtained with another agonist of PPARγ (rosiglitazone) that stimulated 3βHSD protein expression and activity in porcine ovarian follicles (Rak-Mardyła and Karpeta 2014). 3β-HSD catalyses the conversion of pregnenolone to progesterone see review (Payne and Hales 2013)
• 17-alpha-hydroxylase (P450c17, CYP 17) Conflicting reports have arisen regarding the effect of PPARγ agonists on the expression and activity of this enzyme, mRNA production was unchanged following porcine thecal cell exposure to PPARγ ligand (Schoppee 2002), whilst other reports indicate CYP17 expression inhibition by PPARγ (rosiglitazone) agonist in ovarian follicles (Rak-Mardyła and Karpeta 2014). P450c17converts progesterone to androgen see review (Payne and Hales 2013)
- downstream of aromatase:
Reduced production of estradiol may result from alteration of the enzymes upstream of aromatase (described above) or by increasing estradiol catabolism (altering Cyp1b1 and 17-βHSD IV, which are involved in estradiol conversion to catechol estrogens and estrone respectively).
• 17β-Hydroxysteroid dehydrogenase (17β-HSD)
Agonist of PPARγ (rosiglitazone) was found to inhibit 17β-HSD protein expression in ovarian follicles (Rak-Mardyła and Karpeta 2014), whereas increase in enzyme expression was noted upon treatment of granulosa cells by phthalate (MEHP) (Lovekamp-Swan, Jetten, and Davis 2003). 17β-Hydroxysteroid dehydrogenase (17β-HSD) metabolises estradiol to estrone see review (Payne and Hales 2013). For example, in vitro studies with 2,3,7,8-tetrachlorodibenzo-p-dioxin (TCDD) investigating steroid production in human luteinizing granulosa cells (hLGC) showed estradiol decreased without changing either aromatase protein or its enzyme activity (Morán et al. 2000). Studies by the same laboratory identified P450c17 as a molecular target for endocrine disruption of hLGC specifically decreasing the supply of androgens for E2 synthesis (Morán et al. 2003). Reduced levels of estradiol production may result from increased inactivation of E2 via conversion to estrone as shown in isolated mouse small preantral follicles upon phthalate (MEHP) treatment (Lenie and Smitz 2009) and granulosa cells (Lovekamp-Swan, Jetten, and Davis 2003). Taken together, these findings provide strong evidence for the direct effect of PPARγ agonists on ovarian synthesis and secretion of hormones.
Reduced levels of estradiol and irregularities of ovarian cycle
The impact on ovarian cycle may result from a defect in hypothalamic-pituitary-gonadal (HPG) axis signalling, other than by alteration of estradiol level. MEHP inhibited follicle-simulating hormone (FSH) mediated stimulation of adenylate cyclase and progesterone synthesis in primary cultures of rat granulosa cells (Treinen, Dodson, and Heindel 1990).
Uncertainties, inconsistencies and data gaps
The current major uncertainty in this AOP is the basis of the functional relationship between the PPARγ, activation leading to Aromatase (Cyp19a1), reduction in ovarian granulosa cells. The possible mechanisms have been proposed and investigated, however there is lack of dose response and temporal data supporting the relationship (Lovekamp-Swan, Jetten, and Davis 2003), (Fan et al. 2005), (Mu et al. 2001). The pattern of the PPARγ expression in ovarian follicles is not steady, unlike expression of PPARα and δ. This fact adds to the complexity to the interpretation of mechanisms involved in the pathway. The PPARγ is down-regulated in response to the LH surge (C M Komar et al. 2001), but only in follicles that have responded to the LH surge (Carolyn M Komar and Curry 2003). Because PPARγ is primarily expressed in granulosa cells, it may influence development of these cells and their ability to support normal oocyte maturation. PPARγ could also potentially affect somatic cell/oocyte communication not only by impacting granulosa cell development, but by direct effects on the oocyte. Modulation of the PPARγ activity/expression in the ovary therefore, could potentially affect oocyte developmental competence. There is high strength, as well as specificity starting from the association between the reductions of E2 production leading to fertility impairment in females. Consistency of key events in the AOP is supported by several lines of evidence deriving from in vitro and in vivo studies that support PPARγ activation as an important actor in reproductive toxicity in rodents [(Kay, Chambers, and Foster 2013), (Froment et al. 2006), (Peraza et al. 2006), (Latini et al. 2008), (Martino-Andrade and Chahoud 2010), (Lyche et al. 2009), (Lovekamp-Swan and Davis 2003)].
Inconsistencies
Agonists of PPARγ were found to impact on steroidogenesis; however contradictory data show their effect on different stages of the process as well the direction of the effect(see above). Some in vivo studies also reported two-way effect on the estradiol production by PPARγ agonists. This effect may be attributed to the different measurements during different stages of estrous cycle. The phase of the estrous cycle, in which hormones are measured, may influence the readout of compound effect. In rats treated with DEHP increase in estradiol production was observed in ovarian cells (ex vivo) extracted during diestrus phase, however there was decrease in estradiol when the cells were extracted during estrus stage (Laskey and Berman 1993). In alignment with this result increased levels of estradiol were found in sheep proceeding the estrus phase (Herreros et al. 2013).
Data Gaps: There is a limited number of studies investigating the effect of PPARγ and its role in female reproductive function, in order to establish a more quantitative and temporal coherent linkage of the MIE to the subsequent key events studies are required. For example: the plausible mechanism of activation of a PPARγ, RXR and involvement of NFkappaB and their role in transcriptional repression of the aromatase gene could be investigated in modified transactivation assays to measure NFkappaB repression, rather than transactivation. Similar assays have been already generated, for estrogen receptor-mediated transrepression (Quaedackers et al. 2001).

Domain of applicability:
This AOP is relevant for mature females for details see reviews [(Kay, Chambers, and Foster 2013), (Froment et al. 2006), (Peraza et al. 2006), (Latini et al. 2008), (Martino-Andrade and Chahoud 2010), (Lyche et al. 2009), (Lovekamp-Swan and Davis 2003)].
The experimental support for the pathway is based on rodent models and other mammals (pig, sheep) including human mechanistic and epidemiological data. The experimental animal data are assumed relevant for consideration of human risk.
This AOP applies to females only for details see reviews [(Kay, Chambers, and Foster 2013), (Froment et al. 2006), (Peraza et al. 2006), (Latini et al. 2008), (Martino-Andrade and Chahoud 2010), (Lyche et al. 2009), (Lovekamp-Swan and Davis 2003)].

Essentiality of the key events:
KRs WoE | Essentiality - KEs | level of confidence
| |
PPAR gamma, Activation | PPARγ activation was found to indirectly alter the expression of aromatase | weak
Aromatase (Cyp19a1), reduction in ovarian granulosa cells | Aromatase is the cytochrome P450 enzyme complex responsible for the conversion of androgens to estrogens during steroidogenesis which is a key reaction in the sex differentiation in vertebrates. Alterations in the amount of aromatase present or in the catalytic activity of the enzyme will alter the levels of estrogens in tissues and dramatically disrupt estrogen hormone action. | moderate
17beta-estradiol synthesis by ovarian granulosa cells | While both brain and adrenal tissue are capable of synthesizing estradiol, the gonads are generally considered the major source of circulating estrogens in vertebrates, including fish (Norris 2007). Consequently, if estradiol synthesis by ovarian granulosa cells is reduced, plasma E2 concentrations would be expected to decrease unless there are concurrent reductions in the rate of E2 catabolism. | strong
Plasma 17beta-estradiol concentrations, Reduction | Estrogens are crucial for female fertility, as proved by the severe reproductive defects observed when their synthesis is blocked. | strong
ovarian cycle irregularities | A sequential progression of interrelated physiological and behavioural cycles underlines the female reproductive function. | strong
Fertility, impaired | Impaired Fertility is the endpoint of reproductive toxicity | strong

Weight of evidence:
KERs | Biological plausibility | level of confidence | Empirical Support | level of confidence | Inconsistencies/Uncertainties
| | | Dose-response | Temporality | Incidence | |
PPARγ, Activation => Aromatase (Cyp19a1), reduction in ovarian granulosa cells | There is functional relationship between PPARγ activation and reduction in aromatase levels. Several mechanisms have been investigated; however there is no established consensus. | Moderate | KEup occurs at lower dose than KEdown(dose response concordance) | occurrence of the key events at similar dose and time point Support for solid temporal relationship is lacking | | Weak | Limited data, for details see KER pages
Aromatase (Cyp19a1), reduction in ovarian granulosa cells => 17beta-estradiol synthesis by ovarian granulosa cells | Within the ovary, aromatase expression and activity is primarily localized in the granulosa cells. Therefore, changes in ovarian aromatase can generally be assumed to directly impact E2 synthesis by the granulosa cells. | Moderate | KEup occurs at lower dose than KEdown(dose response concordance) | occurrence of the key events at similar dose and time point Support for solid temporal relationship is lacking | | moderate | Limited data
17beta-estradiol synthesis by ovarian granulosa cells, Reduction => Plasma 17beta-estradiol concentrations | The gonads are generally considered the major source of circulating estrogens, consequently, if estradiol synthesis by ovarian granulosa cells is reduced, plasma E2 concentrations would be expected to decrease. | Strong | KEs occur at similar dose levels | occurrence of the key events at similar dose Support for solid temporal relationship is lacking | | moderate | Limited data
Plasma 17beta-estradiol concentrations, Reduction => ovarian cycle irregularities | Alterations in relationships among the hypothalamic, pituitary, and ovarian components of the reproductive axis can have marked effects on cyclicity. A toxicological insult to any one of these sites can disrupt the cycle and block ovulation. | Strong | KEs occur at similar dose levels | occurrence of the key events at similar dose and time point Support for solid temporal relationship is lacking | | moderate |
ovarian cycle irregularities => Fertility, impaired | A sequential progression of interrelated physiological and behavioural cycles underlines the female's fertility and successful production of offspring. | Strong | KEs occur at similar dose levels | occurrence of the key events at similar dose and with temporal relationship Support for solid temporal relationship is lacking. | | moderate |
Table 1 Weight of Evidence Summary. The underlying questions for the content of table: Dose-response: Does the empirical evidence support that a change in KEup leads to an appropriate change in KEdown?; Temporality: Does KEup occur at lower doses and earlier time points than KE down and is the incidence of KEup > than that for KEdown?; Incidence: Is there higher incidence of KEup than of KEdown?; Inconsistencies/Uncertainties: Are there inconsistencies in empirical support across taxa, species and stressors that don’t align with expected pattern for hypothesized AOP?

Potential applications:
1. The AOP describes a pathway which allows for the detection of sex steroid-related endocrine disrupting modes of action, with focus on the identification of substances which affect the reproductive system. In the current form the pathway lays a strong basis for linking endocrine mode of action with an apical endpoint, a prerequisite requirement for identification of endocrine disrupting chemicals (EDC). EDCs require specific evaluation under REACH (1907/2006, Registration, Evaluation, Authorisation and Restriction of Chemicals (EU, 2006)), the revised European plant protection product regulation 1107/2009 (EU, 2009) and use of biocidal products 528/2012 EC (EU, 2012).Amongst other agencies the US EPA is also giving particular attention to EDCs (EPA, 1998).
2. This AOP structurally represents current knowledge of the pathway from PPARγ activation to impaired fertility that may provide a basis for development (and interpretation) of strategies for Integrated Approaches to Testing Assessment (IATA) to identify similar substances that may operate via the same pathway related to sex steroids disruption and effects on reproductive tract and fertility. This AOP forms the starting point on an AOP network mapping modes of action for endocrine disruption.
3. The AOP could inform the development of quantitative structure activity relationships, read-across models, and/or systems biology models to prioritize chemicals for further testing.

References:
Cui, Yongzhi, Keiko Miyoshi, Estefania Claudio, Ulrich K Siebenlist, Frank J Gonzalez, Jodi Flaws, Kay-Uwe Wagner, and Lothar Hennighausen. 2002. “Loss of the Peroxisome Proliferation-Activated Receptor Gamma (PPARgamma ) Does Not Affect Mammary Development and Propensity for Tumor Formation but Leads to Reduced Fertility.” The Journal of Biological Chemistry 277 (20) (May 17): 17830–5. doi:10.1074/jbc.M200186200.
Fan, WuQiang, Toshihiko Yanase, Hidetaka Morinaga, Yi-Ming Mu, Masatoshi Nomura, Taijiro Okabe, Kiminobu Goto, Nobuhiro Harada, and Hajime Nawata. 2005. “Activation of Peroxisome Proliferator-Activated Receptor-Gamma and Retinoid X Receptor Inhibits Aromatase Transcription via Nuclear Factor-kappaB.” Endocrinology 146 (1) (January): 85–92. doi:10.1210/en.2004-1046.
Froment, P, F Gizard, D Defever, B Staels, J Dupont, and P Monget. 2006. “Peroxisome Proliferator-Activated Receptors in Reproductive Tissues: From Gametogenesis to Parturition.” The Journal of Endocrinology 189 (2) (May): 199–209. doi:10.1677/joe.1.06667.
Gasic, S, Y Bodenburg, M Nagamani, A Green, and R J Urban. 1998. “Troglitazone Inhibits Progesterone Production in Porcine Granulosa Cells.” Endocrinology 139 (12) (December): 4962–6. doi:10.1210/endo.139.12.6385.
Herreros, Maria A, Teresa Encinas, Laura Torres-Rovira, Rosa A Garcia-Fernandez, Juana M Flores, Jose M Ros, and Antonio Gonzalez-Bulnes. 2013. “Exposure to the Endocrine Disruptor di(2-Ethylhexyl)phthalate Affects Female Reproductive Features by Altering Pulsatile LH Secretion.” Environmental Toxicology and Pharmacology 36 (3) (November): 1141–9. doi:10.1016/j.etap.2013.09.020.
Kay, Vanessa R, Christina Chambers, and Warren G Foster. 2013. “Reproductive and Developmental Effects of Phthalate Diesters in Females.” Critical Reviews in Toxicology 43 (3) (March): 200–19. doi:10.3109/10408444.2013.766149.
Kim, Jaeyeon, Marcey Sato, Quanxi Li, John P Lydon, Francesco J Demayo, Indrani C Bagchi, and Milan K Bagchi. 2008. “Peroxisome Proliferator-Activated Receptor Gamma Is a Target of Progesterone Regulation in the Preovulatory Follicles and Controls Ovulation in Mice.” Molecular and Cellular Biology 28 (5) (March): 1770–82. doi:10.1128/MCB.01556-07.
Komar, C M, O Braissant, W Wahli, and T E Curry. 2001. “Expression and Localization of PPARs in the Rat Ovary during Follicular Development and the Periovulatory Period.” Endocrinology 142 (11) (November): 4831–8. doi:10.1210/endo.142.11.8429.
Komar, Carolyn M, and Thomas E Curry. 2003. “Inverse Relationship between the Expression of Messenger Ribonucleic Acid for Peroxisome Proliferator-Activated Receptor Gamma and P450 Side Chain Cleavage in the Rat Ovary.” Biology of Reproduction 69 (2) (August): 549–55. doi:10.1095/biolreprod.102.012831.
Laskey, J.W., and E. Berman. 1993. “Steroidogenic Assessment Using Ovary Culture in Cycling Rats: Effects of Bis (2-Diethylhexyl) Phthalate on Ovarian Steroid Production.” Reproductive Toxicology 7 (1) (January): 25–33. doi:10.1016/0890-6238(93)90006-S.
Latini, Giuseppe, Egeria Scoditti, Alberto Verrotti, Claudio De Felice, and Marika Massaro. 2008. “Peroxisome Proliferator-Activated Receptors as Mediators of Phthalate-Induced Effects in the Male and Female Reproductive Tract: Epidemiological and Experimental Evidence.” PPAR Research 2008 (January): 359267. doi:10.1155/2008/359267.
Lenie, Sandy, and Johan Smitz. 2009. “Steroidogenesis-Disrupting Compounds Can Be Effectively Studied for Major Fertility-Related Endpoints Using in Vitro Cultured Mouse Follicles.” Toxicology Letters 185 (3) (March 28): 143–52. doi:10.1016/j.toxlet.2008.12.015.
Lovekamp-Swan, Tara, and Barbara J. Davis. 2003. “Mechanisms of Phthalate Ester Toxicity in the Female Reproductive System.” Environmental Health Perspectives 111 (2) (October 28): 139–145. doi:10.1289/ehp.5658.
Lovekamp-Swan, Tara, Anton M Jetten, and Barbara J Davis. 2003. “Dual Activation of PPARalpha and PPARgamma by Mono-(2-Ethylhexyl) Phthalate in Rat Ovarian Granulosa Cells.” Molecular and Cellular Endocrinology 201 (1-2) (March 28): 133–41.
Lyche, Jan L, Arno C Gutleb, Ake Bergman, Gunnar S Eriksen, AlberTinka J Murk, Erik Ropstad, Margaret Saunders, and Janneche U Skaare. 2009. “Reproductive and Developmental Toxicity of Phthalates.” Journal of Toxicology and Environmental Health. Part B, Critical Reviews 12 (4) (April): 225–49. doi:10.1080/10937400903094091.
Martino-Andrade, Anderson Joel, and Ibrahim Chahoud. 2010. “Reproductive Toxicity of Phthalate Esters.” Molecular Nutrition & Food Research 54 (1) (January): 148–57. doi:10.1002/mnfr.200800312.
Morán, F M, A J Conley, C J Corbin, E Enan, C VandeVoort, J W Overstreet, and B L Lasley. 2000. “2,3,7,8-Tetrachlorodibenzo-P-Dioxin Decreases Estradiol Production without Altering the Enzyme Activity of Cytochrome P450 Aromatase of Human Luteinized Granulosa Cells in Vitro.” Biology of Reproduction 62 (4) (April): 1102–8.
Morán, F M, C A VandeVoort, J W Overstreet, B L Lasley, and A J Conley. 2003. “Molecular Target of Endocrine Disruption in Human Luteinizing Granulosa Cells by 2,3,7,8-Tetrachlorodibenzo-P-Dioxin: Inhibition of Estradiol Secretion due to Decreased 17alpha-hydroxylase/17,20-Lyase Cytochrome P450 Expression.” Endocrinology 144 (2) (March): 467–73. doi:10.1210/en.2002-220813.
Mu, Y M, T Yanase, Y Nishi, R Takayanagi, K Goto, and H Nawata. 2001. “Combined Treatment with Specific Ligands for PPARgamma:RXR Nuclear Receptor System Markedly Inhibits the Expression of Cytochrome P450arom in Human Granulosa Cancer Cells.” Molecular and Cellular Endocrinology 181 (1-2) (July 5): 239–48.
Payne, Anita H., and Dale B. Hales. 2013. “Overview of Steroidogenic Enzymes in the Pathway from Cholesterol to Active Steroid Hormones.” Endocrine Reviews (July 1).
Peraza, Marjorie a, Andrew D Burdick, Holly E Marin, Frank J Gonzalez, and Jeffrey M Peters. 2006. “The Toxicology of Ligands for Peroxisome Proliferator-Activated Receptors (PPAR).” Toxicological Sciences : An Official Journal of the Society of Toxicology 90 (2) (April): 269–95. doi:10.1093/toxsci/kfj062.
Quaedackers, M E, C E Van Den Brink, S Wissink, R H Schreurs, J A Gustafsson, P T Van Der Saag, and B B Van Der Burg. 2001. “4-Hydroxytamoxifen Trans-Represses Nuclear Factor-Kappa B Activity in Human Osteoblastic U2-OS Cells through Estrogen Receptor (ER)alpha, and Not through ER Beta.” Endocrinology 142 (3) (March): 1156–66. doi:10.1210/endo.142.3.8003.
Rak-Mardyła, Agnieszka, and Anna Karpeta. 2014. “Rosiglitazone Stimulates Peroxisome Proliferator-Activated Receptor Gamma Expression and Directly Affects in Vitro Steroidogenesis in Porcine Ovarian Follicles.” Theriogenology 82 (1) (July 1): 1–9. doi:10.1016/j.theriogenology.2014.02.016.
Schoppee, P. D. 2002. “Putative Activation of the Peroxisome Proliferator-Activated Receptor Impairs Androgen and Enhances Progesterone Biosynthesis in Primary Cultures of Porcine Theca Cells.” Biology of Reproduction 66 (1) (January 1): 190–198. doi:10.1095/biolreprod66.1.190.
Seto-Young, Donna, Dimiter Avtanski, Marina Strizhevsky, Grishma Parikh, Parini Patel, Julia Kaplun, Kevin Holcomb, Zev Rosenwaks, and Leonid Poretsky. 2007. “Interactions among Peroxisome Proliferator Activated Receptor-Gamma, Insulin Signaling Pathways, and Steroidogenic Acute Regulatory Protein in Human Ovarian Cells.” The Journal of Clinical Endocrinology and Metabolism 92 (6) (June): 2232–9. doi:10.1210/jc.2006-1935.
Svechnikova, Konstantin, Irina Svechnikova, and Olle Söder. 2011. “Gender-Specific Adverse Effects of Mono-Ethylhexyl Phthalate on Steroidogenesis in Immature Granulosa Cells and Rat Leydig Cell Progenitors in Vitro.” Frontiers in Endocrinology 2 (January): 9. doi:10.3389/fendo.2011.00009.
Toda, Katsumi, Teruhiko Okada, Chisata Miyaura, and Toshiji Saibara. 2003. “Fenofibrate, a Ligand for PPARalpha, Inhibits Aromatase Cytochrome P450 Expression in the Ovary of Mouse.” Journal of Lipid Research 44 (2) (February): 265–70. doi:10.1194/jlr.M200327-JLR200.
Treinen, K A, W C Dodson, and J J Heindel. 1990. “Inhibition of FSH-Stimulated cAMP Accumulation and Progesterone Production by mono(2-Ethylhexyl) Phthalate in Rat Granulosa Cell Cultures.” Toxicology and Applied Pharmacology 106 (2) (November): 334–40.